hsp70.1 (ZFIN:ZDB-GENE-990415-91)
GO-CAM causal activity model. Organism: Danio rerio.

Annotated activities:
- hsp70.1 acts causally upstream of or within response to xenobiotic stimulus [direct assay: PMID 18973944]
- hsp70.1 acts causally upstream of or within response to cadmium ion [expression pattern: PMID 16799861]
- hsp70.1 acts causally upstream of or within camera-type eye morphogenesis [mutant phenotype: PMID 15832949]
- hsp70.1 acts causally upstream of or within response to heat [direct assay: PMID 10751183]